BRIX1: innate immunity interactions
Curated in InnateDB. Organism: Homo sapiens.

- ZC3H3 interacts with BRIX1 (physical association). anti bait coimmunoprecipitation, epithelial cell, embryonic kidney cell line, PMID 26186194